Pathway: L-isoleucine biosynthesis
Organism: Prochlorococcus marinus (strain NATL1A)

Class: Amino-acid biosynthesis

Sub-pathway: L-isoleucine from 2-oxobutanoate
Step 2 of 4: Ketol-acid reductoisomerase (NADP(+)), gene ilvC (NATL1_17361), UniProt A2C482, EC 1.1.1.86
  (2R)-2,3-dihydroxy-3-methylbutanoate + NADP(+) = (2S)-2-acetolactate + NADPH + H(+) [RHEA:22068]
  (2R,3R)-2,3-dihydroxy-3-methylpentanoate + NADP(+) = (S)-2-ethyl-2-hydroxy-3-oxobutanoate + NADPH + H(+) [RHEA:13493]
  Cofactors: Mg(2+)
  Function: Involved in the biosynthesis of branched-chain amino acids (BCAA). Catalyzes an alkyl-migration followed by a ketol-acid reduction of (S)-2-acetolactate (S2AL) to yield (R)-2,3-dihydroxy-isovalerate. In the isomerase reaction, S2AL is rearranged via a Mg-dependent methyl migration to produce 3-hydroxy-3-methyl-2-ketobutyrate (HMKB). In the reductase reaction, this 2-ketoacid undergoes a metal-dependent reduction by NADPH to yield (R)-2,3-dihydroxy-isovalerate.
  Evidence for the pathway: by sequence model
